INN1, Inn1p (Saccharomyces cerevisiae S288c)

Lipid-related gene in the LIPID MAPS Proteome Database (LMP007348). Gene ID 855570. UniProt P53901.

Synonyms: -
Function: Required for the ingression of the plasma membrane into the bud neck at the end of cytokinesis, leading to the separation of the mother and daughter cells. Stimulates the synthesis of the primary septum (PS) by CHS2. {ECO:0000269 PubMed:18344988, ECO:0000269 PubMed:19528296, ECO:0000269 PubMed:19707790}.
Similarity: Belongs to the INN1/fic1 family
Similarity: Belongs to the INN1/fic1 family. {ECO:0000305}.
Similarity: Contains 1 C2 domain
Similarity: Contains 1 C2 domain. {ECO:0000305}.
Subcellular Location: Bud neck {ECO:0000269 PubMed:18344988, ECO:0000269 PubMed:19528296, ECO:0000269 PubMed:19707790, ECO:0000269 PubMed:20442249}. Note=Localizes at the contractile actinomyosin ring at the end of cytokinesis. Recruitment to the bud neck requires either CYK2 or CYK3.
Subunit: Interacts with CYK2, CYK3 and IQG1. {ECO:0000269 PubMed:18344988, ECO:0000269 PubMed:19528296, ECO:0000269 PubMed:19707790}.
GO function: enzyme regulator activity (IGI); phospholipid binding (ISS)
GO process: barrier septum assembly (IMP); chromosome organization (IMP); mitotic cytokinesis (IMP); mitotic nuclear division (IEA); regulation of catalytic activity (IGI)
GO component: cellular bud neck contractile ring (IDA); HICS complex (IPI)
Domains: C2 domain